Hypothesized renal vascular and tubular effects of GLP-1 receptor agonists in diabetes.Numerous vascular and tubular pathways are involved in fasting and postprandial renal hemodynamics in the setting of diabetes (indicated by the black lines)
The incretin pathway as a therapeutic target in diabetic kidney disease: a clinical focus on GLP-1 receptor agonists. Michaël J. B. van Baar, et al. Ther Adv Endocrinol Metab. 2019;10:2042018819865398. PMC6657126, F2

Hypothesized renal vascular and tubular effects of GLP-1 receptor agonists in diabetes.Numerous vascular and tubular pathways are involved in fasting and postprandial renal hemodynamics in the setting of diabetes (indicated by the black lines). These pathways result in a net reduction in afferent renal arteriolar resistance (afferent vasodilation) or a net increase in efferent renal arteriolar resistance (efferent vasoconstriction), thus increasing glomerular hydraulic pressure and single-nephron glomerular filtration rate, leading to glomerular hyperfiltration. GLP-1RAs are associated with direct GLP-1R-mediated vasodilation and at least partly with indirect nitric-oxide-dependent afferent vasodilation (indicated by the red lines), which might enhance glomerular hyperfiltration. In contrast, GLP-1RAs inhibit several pathways (indicated by the green lines) that might underlie the glomerular hyperfiltration in diabetes., GLP-1 RAs induce natriuresis, possibly by inhibiting NHE3 activity, either directly or indirectly through a (postprandial) vasopressor response. NHE3 could also be inhibited through reduced levels of postprandial (a) glucagon, leading to inhibition of NHE3 in thick ascending limb, and potentially in the proximal tubule;, (b) insulin, leading to inhibition of NHE3 in the distal convoluted tubule; or (c) glucose, leading to downregulation and inhibition of NHE3 and SGLTs 1 and 2., Inhibition of sodium reabsorption in the proximal tubule increases the sodium concentration at the level of the macula densa, which consequently restores the impaired TGF.– GLP-1RAs might reduce circulating levels and postreceptor actions of components of the RAS,,, although these findings could not be confirmed by others.,,,, GLP-1RAs might also suppress endothelin-1 expression by inhibiting the phosphorylation of nuclear factor-kB. Finally, GLP-1RAs activate several anti-inflammatory pathways, including reductions in oxidative stress via reactive oxygen species.The net effect of GLP-1RAs on renal hemodynamics is thus the result of a balance between stimulation of afferent vasodilation and inhibition of pathways that cause efferent vasoconstriction, leading to mostly neutral effects on renal hemodynamics.ANG-I, angiotensin I; ANG-II, angiotensin II; ATG, angiotensinogen; AT1R, angiotensin-1 receptor; ETAR, endothelin receptor; GLP-1R, GLP-1 receptor; GLP-1RA, GLP-1 receptor agonist; NHE3, sodium–hydrogen exchanger isoform 3; ROS, reactive oxygen species; SGLT, sodium–glucose cotransporter; RAS, renin–angiotensin system; TGF, tubuloglomerular feedback.

Possible Homo sapiens genes, matched automatically to the figure's text: AR, SLC9A3, GLP1R
